Compound: cis-Acetylacrylate
KEGG compound C07091

Properties:
  Formula: C5H6O3
  Exact mass: 114.0317
  Mol weight: 114.10

Reactions:
  Protoanemonin + H2O <=> cis-Acetylacrylate (R05510, EC 3.1.1.45)

Pathways:
  Chlorocyclohexane and chlorobenzene degradation (map00361)
  Microbial metabolism in diverse environments (map01120)

Cross-references:
  PubChem: 9302
  ChEBI: 28993
  NIKKAJI: J1.481.171K
